MFS transporter, UMF14 family, MFSD6L protein
KEGG ortholog K28756
Symbol: MFSD6L

[Genes in model organisms]
- Homo sapiens (human): MFSD6L
- Rattus norvegicus (rat): Mfsd6l
